Hemagglutinin-neuraminidase (gene HN, UniProt P12565, HMDBP14358)

Organism: Human parainfluenza 3 virus (strain WASH/641/79)
EC: 3.2.1.18
Specific function: Attaches the virus to sialic acid-containing cell receptors and thereby initiating infection. Binding of HN protein to the receptor induces a conformational change that allows the F protein to trigger virion/cell membranes fusion (By similarity).Neuraminidase activity ensures the efficient spread of the virus by dissociating the mature virions from the neuraminic acid containing glycoproteins.
Domains: HN (PF00423)

Gene Ontology
Biological process: virion attachment to host cell; viral entry into host cell
Cellular component: host cell plasma membrane; viral envelope; virion membrane; integral to membrane
Molecular function: host cell surface receptor binding; exo-alpha-(2->8)-sialidase activity; exo-alpha-(2->6)-sialidase activity; exo-alpha-(2->3)-sialidase activity

References
PMID 2827373